BioModels MODEL1902140002: Heberle-Razquin Navas-2019 - PI3K-MAPK/p38-mTOR Model V

Model V simulating stress induction with stress inputs on PI3K, Akt-pS473 and mTORC1. The model scheme is depicted in Figure S11 and the simulations are shown in Figure S12.

Compartments: default (size 1)

Species
- X1_0: initial 1
- X1_1: initial 0
- X2_0: initial 3.7635
- X2_1: initial 0
- X2_2: initial 0.000307231
- X4_0: initial 0.000441623
- X4_1: initial 1e-05
- X5_0: initial 6.6416
- X5_1: initial 0
- X8_0: initial 0.478046
- X8_1: initial 0.151182
- X8_2: initial 0.0662352
- X8_3: initial 0
- X9_0: initial 3.19937
- X9_2: initial 0.000387636
- X10_0: initial 10
- X10_1: initial 0.000772798
- X10_2: initial 0.0312489
- X10_3: initial 0
- X11_0: initial 2.17966
- X11_1: initial 0.00153498
- X11_2: initial 0.00164356
- X11_3: initial 0
- X12_0: initial 8.57912
- X12_1: initial 0.00126866
- Akt_pT308_obs: initial 0.27294; fixed
- Akt_pS473_obs: initial 0.710791; fixed
- TSC1_TSC2_pT1462_obs: initial 0.387636; fixed
- PRAS40_pT246_obs: initial 0.796433; fixed
- PRAS40_pS183_obs: initial 0.772798; fixed
- fourEBP1_pT37_46_obs: initial 0.609297; fixed
- p70_S6K_pT389_obs: initial 0.24346; fixed
- p70_S6K_pT229_obs: initial 0.290491; fixed
- IRS1_pS636-639_obs: symbol IRS1_pS636_639_obs; initial 0.307228; fixed

Reactions
1. reaction1: (nothing) => X1_0
   modifiers: X1_0, X1_1 (raises the rate)
   rate = default * Function_for_reaction1(X1_0, X1_1, Y1, default)
2. reaction2: (nothing) => X1_1
   modifiers: X1_0, X1_1
   rate = default * Function_for_reaction2(X1_0, X1_1, Y1, default)
3. reaction3: (nothing) => X2_0
   modifiers: X11_1, X11_3, X1_1, X2_0, X2_2
   rate = default * Function_for_reaction3(X11_1, X11_3, X1_1, X2_0, X2_2, a1_X2_0, b_X2_2, default)
4. reaction4: (nothing) => X2_1
   modifiers: X11_1 (lowers the rate), X11_3 (lowers the rate), X1_1 (raises the rate), X2_0 (raises the rate), X2_1
   rate = default * Function_for_reaction4(X11_1, X11_3, X1_1, X2_0, X2_1, default)
5. reaction5: (nothing) => X2_2
   modifiers: X11_1 (raises the rate), X11_3 (raises the rate), X2_0 (raises the rate), X2_1 (raises the rate), X2_2
   rate = default * Function_for_reaction5(X11_1, X11_3, X2_0, X2_1, X2_2, a1_X2_0, b_X2_2, default)
6. reaction6: (nothing) => X4_0
   modifiers: X2_1, X4_0, X4_1
   rate = default * Function_for_reaction6(X2_1, X4_0, X4_1, Y3, Y4, a_X4_0, b_X4_1, default, k_stress_1)
7. reaction7: (nothing) => X4_1
   modifiers: X2_1 (raises the rate), X4_0 (raises the rate), X4_1
   rate = default * Function_for_reaction7(X2_1, X4_0, X4_1, Y3, Y4, a_X4_0, b_X4_1, default, k_stress_1)
8. reaction8: (nothing) => X5_0
   modifiers: X4_1 (lowers the rate), X5_0, X5_1 (raises the rate)
   rate = default * Function_for_reaction8(X4_1, X5_0, X5_1, a_X5_0, b_X5_1, default)
9. reaction9: (nothing) => X5_1
   modifiers: X4_1, X5_0, X5_1
   rate = default * Function_for_reaction9(X4_1, X5_0, X5_1, a_X5_0, b_X5_1, default)
10. reaction10: (nothing) => X8_0
   modifiers: X4_1, X5_1, X8_0, X8_1, X8_2
   rate = default * Function_for_reaction10(X4_1, X5_1, X8_0, X8_1, X8_2, Y3, Y5, a1_X8_0, a2_X8_0, b_X8_1, b_X8_2, default, k_stress_2)
11. reaction11: (nothing) => X8_1
   modifiers: X4_1 (lowers the rate), X5_1 (raises the rate), X8_0 (raises the rate), X8_1, X8_3 (raises the rate)
   rate = default * Function_for_reaction11(X4_1, X5_1, X8_0, X8_1, X8_3, Y5, a1_X8_0, b_X8_1, b_X8_2, default)
12. reaction12: (nothing) => X8_2
   modifiers: X4_1, X5_1, X8_0, X8_2, X8_3
   rate = default * Function_for_reaction12(X4_1, X5_1, X8_0, X8_2, X8_3, Y3, Y5, a2_X8_0, b_X8_1, b_X8_2, default, k_stress_2)
13. reaction13: (nothing) => X8_3
   modifiers: X4_1, X5_1, X8_1, X8_2, X8_3
   rate = default * Function_for_reaction13(X4_1, X5_1, X8_1, X8_2, X8_3, Y5, a1_X8_0, a2_X8_0, b_X8_1, b_X8_2, default)
14. reaction14: (nothing) => X9_0
   modifiers: X8_1, X8_3, X9_0, X9_2
   rate = default * Function_for_reaction14(X8_1, X8_3, X9_0, X9_2, a2_X9_0, b_X9_2, default)
15. reaction15: (nothing) => X9_2
   modifiers: X8_1 (raises the rate), X8_3 (raises the rate), X9_0 (raises the rate), X9_2
   rate = default * Function_for_reaction15(X8_1, X8_3, X9_0, X9_2, a2_X9_0, b_X9_2, default)
16. reaction16: (nothing) => X10_0
   modifiers: X10_0, X10_1, X10_2, X10_3, X8_1, X8_3, X9_0, X9_2
   rate = default * Function_for_reaction16(X10_0, X10_1, X10_2, X10_3, X8_1, X8_3, X9_0, X9_2, Y2, Y3, a1_X10_0, a2_X10_0, a_X6_Y2, b_X10_1, b_X10_2, default, k_stress_3_X10)
17. reaction17: (nothing) => X10_1
   modifiers: X10_0, X10_1, X10_2, X10_3, X8_1, X8_3, X9_0, X9_2
   rate = default * Function_for_reaction17(X10_0, X10_1, X10_2, X10_3, X8_1, X8_3, X9_0, X9_2, Y2, Y3, a1_X10_0, a_X10_1, a_X6_Y2, b_X10_1, b_X10_2, default, k_stress_3_X10)
18. reaction18: (nothing) => X10_2
   modifiers: X10_0 (raises the rate), X10_1, X10_2, X10_3 (raises the rate), X8_1 (raises the rate), X8_3 (raises the rate), X9_0, X9_2
   rate = default * Function_for_reaction18(X10_0, X10_1, X10_2, X10_3, X8_1, X8_3, X9_0, X9_2, Y2, Y3, a2_X10_0, a_X10_2, a_X6_Y2, b_X10_1, b_X10_2, default, k_stress_3_X10)
19. reaction19: (nothing) => X10_3
   modifiers: X10_0, X10_1, X10_2, X10_3, X8_1, X8_3, X9_0, X9_2
   rate = default * Function_for_reaction19(X10_0, X10_1, X10_2, X10_3, X8_1, X8_3, X9_0, X9_2, Y2, Y3, a_X10_1, a_X10_2, a_X6_Y2, b_X10_1, b_X10_2, default, k_stress_3_X10)
20. reaction20: (nothing) => X11_0
   modifiers: X10_0, X10_1, X10_2, X10_3, X11_0, X11_1, X11_2, X5_0, X9_0, X9_2
   rate = default * Function_for_reaction20(X10_0, X10_1, X10_2, X10_3, X11_0, X11_1, X11_2, X5_0, X9_0, X9_2, Y2, Y3, a1_X11_0, a2_X11_0, a_X6_Y2, b_X11_1, b_X11_2, default, k_stress_3_X11)
21. reaction21: (nothing) => X11_1
   modifiers: X10_0 (lowers the rate), X10_1 (raises the rate), X10_2 (raises the rate), X10_3 (raises the rate), X11_0 (raises the rate), X11_1, X11_3 (raises the rate), X5_0 (lowers the rate), X9_0 (lowers the rate), X9_2 (raises the rate)
   rate = default * Function_for_reaction21(X10_0, X10_1, X10_2, X10_3, X11_0, X11_1, X11_3, X5_0, X9_0, X9_2, Y2, Y3, a1_X11_0, a_X6_Y2, b_X11_1, b_X11_2, default, k_stress_3_X11)
22. reaction22: (nothing) => X11_2
   modifiers: X10_0, X10_1, X10_2, X10_3, X11_0 (raises the rate), X11_2, X11_3 (raises the rate), X5_0 (raises the rate), X9_0, X9_2
   rate = default * Function_for_reaction22(X10_0, X10_1, X10_2, X10_3, X11_0, X11_2, X11_3, X5_0, X9_0, X9_2, Y2, Y3, a2_X11_0, a_X6_Y2, b_X11_1, b_X11_2, default, k_stress_3_X11)
23. reaction23: (nothing) => X11_3
   modifiers: X10_0, X10_1, X10_2, X10_3, X11_1, X11_2, X11_3, X5_0, X9_0, X9_2
   rate = default * Function_for_reaction23(X10_0, X10_1, X10_2, X10_3, X11_1, X11_2, X11_3, X5_0, X9_0, X9_2, Y2, Y3, a1_X11_0, a2_X11_0, a_X6_Y2, b_X11_1, b_X11_2, default, k_stress_3_X11)
24. reaction24: (nothing) => X12_0
   modifiers: X10_0, X10_1, X10_2, X10_3, X12_0, X12_1, X9_0, X9_2
   rate = default * Function_for_reaction24(X10_0, X10_1, X10_2, X10_3, X12_0, X12_1, X9_0, X9_2, Y2, Y3, a_X12_0, a_X6_Y2, b_X12_1, default, k_stress_3_X12)
25. reaction25: (nothing) => X12_1
   modifiers: X10_0 (lowers the rate), X10_1 (raises the rate), X10_2 (raises the rate), X10_3 (raises the rate), X12_0 (raises the rate), X12_1, X9_0 (lowers the rate), X9_2 (raises the rate)
   rate = default * Function_for_reaction25(X10_0, X10_1, X10_2, X10_3, X12_0, X12_1, X9_0, X9_2, Y2, Y3, a_X12_0, a_X6_Y2, b_X12_1, default, k_stress_3_X12)

Rules and equations
- TSC1_TSC2_pT1462_obs = ModelValue_55_0 * X9_2
- PRAS40_pT246_obs = ModelValue_56_0 * X10_2 + ModelValue_56_0 * X10_3
- Akt_pT308_obs = ModelValue_53_0 * X8_1 + ModelValue_53_0 * X8_3
- Akt_pS473_obs = ModelValue_54 * X8_2 + ModelValue_54 * X8_3
- p70_S6K_pT389_obs = ModelValue_59_0 * X11_1 + ModelValue_59_0 * X11_3
- p70_S6K_pT229_obs = ModelValue_60_0 * X11_2 + ModelValue_60_0 * X11_3
- PRAS40_pS183_obs = ModelValue_57 * X10_1 + ModelValue_57 * X10_3
- IRS1_pS636_639_obs = ModelValue_61 * X2_2
- fourEBP1_pT37_46_obs = ModelValue_58_0 * X12_1

Functions
- rateOf(a) = notanumber
- Function_for_reaction1(X1_0, X1_1, Y1, default) = (X1_1 - X1_0 * Y1) / default
- Function_for_reaction2(X1_0, X1_1, Y1, default) = (X1_0 * Y1 - X1_1) / default
- Function_for_reaction3(X11_1, X11_3, X1_1, X2_0, X2_2, a1_X2_0, b_X2_2, default) = (X2_2 * b_X2_2 - X1_1 * X2_0 - X2_0 * a1_X2_0 * (X11_1 + X11_3)) / default
- Function_for_reaction4(X11_1, X11_3, X1_1, X2_0, X2_1, default) = (X1_1 * X2_0 - X2_1 * (X11_1 + X11_3)) / default
- Function_for_reaction5(X11_1, X11_3, X2_0, X2_1, X2_2, a1_X2_0, b_X2_2, default) = (X2_1 * (X11_1 + X11_3) - X2_2 * b_X2_2 + X2_0 * a1_X2_0 * (X11_1 + X11_3)) / default
- Function_for_reaction6(X2_1, X4_0, X4_1, Y3, Y4, a_X4_0, b_X4_1, default, k_stress_1) = (X4_1 * b_X4_1 + X4_0 * (X2_1 * a_X4_0 + Y3 * k_stress_1) * (Y4 - 1)) / default
- Function_for_reaction7(X2_1, X4_0, X4_1, Y3, Y4, a_X4_0, b_X4_1, default, k_stress_1) = ((-X4_1) * b_X4_1 - X4_0 * (X2_1 * a_X4_0 + Y3 * k_stress_1) * (Y4 - 1)) / default
- Function_for_reaction8(X4_1, X5_0, X5_1, a_X5_0, b_X5_1, default) = (X5_1 * b_X5_1 - X4_1 * X5_0 * a_X5_0) / default
- Function_for_reaction9(X4_1, X5_0, X5_1, a_X5_0, b_X5_1, default) = (X4_1 * X5_0 * a_X5_0 - X5_1 * b_X5_1) / default
- Function_for_reaction10(X4_1, X5_1, X8_0, X8_1, X8_2, Y3, Y5, a1_X8_0, a2_X8_0, b_X8_1, b_X8_2, default, k_stress_2) = (X8_1 * b_X8_1 + X8_2 * b_X8_2 + X8_0 * (0.83 * Y5 - 1) * (X4_1 * a2_X8_0 + Y3 * k_stress_2) + X5_1 * X8_0 * a1_X8_0 * (0.83 * Y5 - 1)) / default
- Function_for_reaction11(X4_1, X5_1, X8_0, X8_1, X8_3, Y5, a1_X8_0, b_X8_1, b_X8_2, default) = (X8_3 * b_X8_2 - X8_1 * b_X8_1 + 2 * X4_1 * X8_1 * a1_X8_0 * (0.83 * Y5 - 1) - X5_1 * X8_0 * a1_X8_0 * (0.83 * Y5 - 1)) / default
- Function_for_reaction12(X4_1, X5_1, X8_0, X8_2, X8_3, Y3, Y5, a2_X8_0, b_X8_1, b_X8_2, default, k_stress_2) = (X8_3 * b_X8_1 - X8_2 * b_X8_2 - X8_0 * (0.83 * Y5 - 1) * (X4_1 * a2_X8_0 + Y3 * k_stress_2) + 2 * X5_1 * X8_2 * a2_X8_0 * (0.83 * Y5 - 1)) / default
- Function_for_reaction13(X4_1, X5_1, X8_1, X8_2, X8_3, Y5, a1_X8_0, a2_X8_0, b_X8_1, b_X8_2, default) = ((-X8_3) * b_X8_1 - X8_3 * b_X8_2 - 2 * X4_1 * X8_1 * a1_X8_0 * (0.83 * Y5 - 1) - 2 * X5_1 * X8_2 * a2_X8_0 * (0.83 * Y5 - 1)) / default
- Function_for_reaction14(X8_1, X8_3, X9_0, X9_2, a2_X9_0, b_X9_2, default) = (X9_2 * b_X9_2 - X9_0 * a2_X9_0 * (X8_1 + X8_3)) / default
- Function_for_reaction15(X8_1, X8_3, X9_0, X9_2, a2_X9_0, b_X9_2, default) = (X9_0 * a2_X9_0 * (X8_1 + X8_3) - X9_2 * b_X9_2) / default
- Function_for_reaction16(X10_0, X10_1, X10_2, X10_3, X8_1, X8_3, X9_0, X9_2, Y2, Y3, a1_X10_0, a2_X10_0, a_X6_Y2, b_X10_1, b_X10_2, default, k_stress_3_X10) = (X10_1 * b_X10_1 + X10_2 * b_X10_2 - X10_0 * (Y2 * a_X6_Y2 + Y3 * k_stress_3_X10 + a1_X10_0 * (X10_0 / (X10_0 + X10_1 + X10_2 + X10_3) - 1) * (X9_0 / (X9_0 + X9_2) - 1)) - X10_0 * a2_X10_0 * (X8_1 + X8_3)) / default
- Function_for_reaction17(X10_0, X10_1, X10_2, X10_3, X8_1, X8_3, X9_0, X9_2, Y2, Y3, a1_X10_0, a_X10_1, a_X6_Y2, b_X10_1, b_X10_2, default, k_stress_3_X10) = (X10_3 * b_X10_2 - X10_1 * b_X10_1 + X10_0 * (Y2 * a_X6_Y2 + Y3 * k_stress_3_X10 + a1_X10_0 * (X10_0 / (X10_0 + X10_1 + X10_2 + X10_3) - 1) * (X9_0 / (X9_0 + X9_2) - 1)) - X10_1 * a_X10_1 * (X8_1 + X8_3)) / default
- Function_for_reaction18(X10_0, X10_1, X10_2, X10_3, X8_1, X8_3, X9_0, X9_2, Y2, Y3, a2_X10_0, a_X10_2, a_X6_Y2, b_X10_1, b_X10_2, default, k_stress_3_X10) = (X10_3 * b_X10_1 - X10_2 * b_X10_2 - X10_2 * (Y2 * a_X6_Y2 + Y3 * k_stress_3_X10 + a_X10_2 * (X10_0 / (X10_0 + X10_1 + X10_2 + X10_3) - 1) * (X9_0 / (X9_0 + X9_2) - 1)) + X10_0 * a2_X10_0 * (X8_1 + X8_3)) / default
- Function_for_reaction19(X10_0, X10_1, X10_2, X10_3, X8_1, X8_3, X9_0, X9_2, Y2, Y3, a_X10_1, a_X10_2, a_X6_Y2, b_X10_1, b_X10_2, default, k_stress_3_X10) = (X10_2 * (Y2 * a_X6_Y2 + Y3 * k_stress_3_X10 + a_X10_2 * (X10_0 / (X10_0 + X10_1 + X10_2 + X10_3) - 1) * (X9_0 / (X9_0 + X9_2) - 1)) - X10_3 * b_X10_2 - X10_3 * b_X10_1 + X10_1 * a_X10_1 * (X8_1 + X8_3)) / default
- Function_for_reaction20(X10_0, X10_1, X10_2, X10_3, X11_0, X11_1, X11_2, X5_0, X9_0, X9_2, Y2, Y3, a1_X11_0, a2_X11_0, a_X6_Y2, b_X11_1, b_X11_2, default, k_stress_3_X11) = (X11_1 * b_X11_1 + X11_2 * b_X11_2 - X11_0 * (Y2 * a_X6_Y2 + Y3 * k_stress_3_X11 + a1_X11_0 * (X10_0 / (X10_0 + X10_1 + X10_2 + X10_3) - 1) * (X9_0 / (X9_0 + X9_2) - 1)) - X11_0 * X5_0 * a2_X11_0) / default
- Function_for_reaction21(X10_0, X10_1, X10_2, X10_3, X11_0, X11_1, X11_3, X5_0, X9_0, X9_2, Y2, Y3, a1_X11_0, a_X6_Y2, b_X11_1, b_X11_2, default, k_stress_3_X11) = (X11_3 * b_X11_2 - X11_1 * b_X11_1 + X11_0 * (Y2 * a_X6_Y2 + Y3 * k_stress_3_X11 + a1_X11_0 * (X10_0 / (X10_0 + X10_1 + X10_2 + X10_3) - 1) * (X9_0 / (X9_0 + X9_2) - 1)) - 2 * X11_1 * X5_0 * a1_X11_0) / default
- Function_for_reaction22(X10_0, X10_1, X10_2, X10_3, X11_0, X11_2, X11_3, X5_0, X9_0, X9_2, Y2, Y3, a2_X11_0, a_X6_Y2, b_X11_1, b_X11_2, default, k_stress_3_X11) = (X11_3 * b_X11_1 - X11_2 * b_X11_2 - X11_2 * (Y2 * a_X6_Y2 + Y3 * k_stress_3_X11 + 2 * a2_X11_0 * (X10_0 / (X10_0 + X10_1 + X10_2 + X10_3) - 1) * (X9_0 / (X9_0 + X9_2) - 1)) + X11_0 * X5_0 * a2_X11_0) / default
- Function_for_reaction23(X10_0, X10_1, X10_2, X10_3, X11_1, X11_2, X11_3, X5_0, X9_0, X9_2, Y2, Y3, a1_X11_0, a2_X11_0, a_X6_Y2, b_X11_1, b_X11_2, default, k_stress_3_X11) = (X11_2 * (Y2 * a_X6_Y2 + Y3 * k_stress_3_X11 + 2 * a2_X11_0 * (X10_0 / (X10_0 + X10_1 + X10_2 + X10_3) - 1) * (X9_0 / (X9_0 + X9_2) - 1)) - X11_3 * b_X11_2 - X11_3 * b_X11_1 + 2 * X11_1 * X5_0 * a1_X11_0) / default
- Function_for_reaction24(X10_0, X10_1, X10_2, X10_3, X12_0, X12_1, X9_0, X9_2, Y2, Y3, a_X12_0, a_X6_Y2, b_X12_1, default, k_stress_3_X12) = (X12_1 * b_X12_1 - X12_0 * (Y2 * a_X6_Y2 + Y3 * k_stress_3_X12 + a_X12_0 * (X10_0 / (X10_0 + X10_1 + X10_2 + X10_3) - 1) * (X9_0 / (X9_0 + X9_2) - 1))) / default
- Function_for_reaction25(X10_0, X10_1, X10_2, X10_3, X12_0, X12_1, X9_0, X9_2, Y2, Y3, a_X12_0, a_X6_Y2, b_X12_1, default, k_stress_3_X12) = (X12_0 * (Y2 * a_X6_Y2 + Y3 * k_stress_3_X12 + a_X12_0 * (X10_0 / (X10_0 + X10_1 + X10_2 + X10_3) - 1) * (X9_0 / (X9_0 + X9_2) - 1)) - X12_1 * b_X12_1) / default

Parameters
a1_X10_0 = 0.478424; a1_X11_0 = 0.235896; a1_X2_0 = 0.005557; a1_X8_0 = 1.80955; a2_X10_0 = 1.66434e-05; a2_X11_0 = 1e-05; a2_X8_0 = 0.609156; a2_X9_0 = 1.64862e-05; a_X10_1 = 9.98769; a_X10_2 = 0.0348175; a_X12_0 = 6.82569; a_X4_0 = 5.75662e-05
a_X5_0 = 10; a_X6_Y2 = 1e-05; b_X10_1 = 0.176684; b_X10_2 = 0.00388504; b_X11_1 = 0.0085166; b_X11_2 = 0.247217; b_X12_1 = 0.0867063; b_X2_2 = 0.104143; b_X4_1 = 0.00999999; b_X5_1 = 0.0840723; b_X8_1 = 0.0600401; b_X8_2 = 0.00823772
b_X9_2 = 0.00746473; init_X10_0_MCF7_Ars = 10; init_X10_1_MCF7_Ars = 0.000772798; init_X10_2_MCF7_Ars = 0.0312489; init_X11_0_MCF7_Ars = 2.17966; init_X11_1_MCF7_Ars = 0.00153498; init_X11_2_MCF7_Ars = 0.00164356; init_X12_0_MCF7_Ars = 8.57912; init_X12_1_MCF7_Ars = 0.00126866; init_X2_0_MCF7_Ars = 3.7635; init_X2_2_MCF7_Ars = 0.000307231; init_X4_0_MCF7_Ars = 0.000441623
init_X4_1_MCF7_Ars = 1e-05; init_X5_0_MCF7_Ars = 6.6416; init_X8_0_MCF7_Ars = 0.478046; init_X8_1_MCF7_Ars = 0.151182; init_X8_2_MCF7_Ars = 0.0662352; init_X9_0_MCF7_Ars = 3.19937; init_X9_2_MCF7_Ars = 0.000387636; k_stress_1 = 9.99865; k_stress_2 = 0.01; k_stress_3_X10 = 1.0259e-05; k_stress_3_X11 = 0.0001; k_stress_3_X12 = 1e-05
Y1 = 0; Y2 = 1; Y3 = 1; Y4 = 0; Y5 = 0; scale_Akt_pT308 = 1.80537; scale_Akt_pT473 = 10.7313; scale_TSC1_TSC2_pT1462 = 1000; scale_PRAS40_pT246 = 25.4868; scale_PRAS40_pS183 = 1000; scale_fourEBP1_pT37_46 = 480.267; scale_p70_S6K_pT389 = 158.608
scale_p70_S6K_pT229 = 176.745; scale_IRS1_pS636_639 (scale_IRS1_pS636-639) = 999.992; ModelValue_53_0 (Initial for scale_Akt_pT308) = 1.80537; ModelValue_54 (Initial for scale_Akt_pT473) = 10.7313; ModelValue_61 (Initial for scale_IRS1_pS636-639) = 999.992; ModelValue_57 (Initial for scale_PRAS40_pS183) = 1000; ModelValue_56_0 (Initial for scale_PRAS40_pT246) = 25.4868; ModelValue_55_0 (Initial for scale_TSC1_TSC2_pT1462) = 1000; ModelValue_58_0 (Initial for scale_fourEBP1_pT37_46) = 480.267; ModelValue_60_0 (Initial for scale_p70_S6K_pT229) = 176.745; ModelValue_59_0 (Initial for scale_p70_S6K_pT389) = 158.608

Initial assignments
- X2_0 = init_X2_0_MCF7_Ars
- X2_2 = init_X2_2_MCF7_Ars
- X4_0 = init_X4_0_MCF7_Ars
- X4_1 = init_X4_1_MCF7_Ars
- X5_0 = init_X5_0_MCF7_Ars
- X8_0 = init_X8_0_MCF7_Ars
- X8_1 = init_X8_1_MCF7_Ars
- X8_2 = init_X8_2_MCF7_Ars
- X9_0 = init_X9_0_MCF7_Ars
- X9_2 = init_X9_2_MCF7_Ars
- X10_0 = init_X10_0_MCF7_Ars
- X10_1 = init_X10_1_MCF7_Ars
- X10_2 = init_X10_2_MCF7_Ars
- X11_0 = init_X11_0_MCF7_Ars
- X11_1 = init_X11_1_MCF7_Ars
- X11_2 = init_X11_2_MCF7_Ars
- X12_0 = init_X12_0_MCF7_Ars
- X12_1 = init_X12_1_MCF7_Ars
- ModelValue_53_0 = scale_Akt_pT308
- ModelValue_54 = scale_Akt_pT473
- ModelValue_61 = scale_IRS1_pS636_639
- ModelValue_57 = scale_PRAS40_pS183
- ModelValue_56_0 = scale_PRAS40_pT246
- ModelValue_55_0 = scale_TSC1_TSC2_pT1462
- ModelValue_58_0 = scale_fourEBP1_pT37_46
- ModelValue_60_0 = scale_p70_S6K_pT229
- ModelValue_59_0 = scale_p70_S6K_pT389